Relations of Homo sapiens ETV7 in Comparative Toxicogenomics Database, through Pathway Commons
Gene-to-gene relations here were derived automatically, often by joining two papers through a shared chemical. They need not mean that one gene acts on the other.

ETV7 has its expression controlled by TGFB1 [PMID 30165855].
ETV7 is affected by 17beta-estradiol [PMID 30165855]; CGP 52608 [PMID 28238834]; Lactic Acid [PMID 30851411]; Licochalcone B [PMID 33647349]; N(alpha)-methyl-L-tryptophan [PMID 31054353]; N-Nitrosopyrrolidine [PMID 32234424]; S-(1,2-dichlorovinyl)-L-cysteine [PMID 35811015]; aflatoxin B1 [PMID 22100608]; all-trans-retinoic acid [PMID 33167477]; amiodarone [PMID 19774075]; benzo[a]pyrene [PMID 27901495, 32234424]; formaldehyde [PMID 23649840]; lipopolysaccharide [PMID 35811015]; methyl methanesulfonate [PMID 23649840]; nickel atom [PMID 25583101]; perfluorooctanoic acid [PMID 37738295].
ETV7 is in a complex with RORA.